Reaction class: C1b-C1c:*-O1a:C1b+C1c-C1b+C1c
KEGG reaction class RC00773 (atom-type changes at the reaction centre, the different atoms and the matched atoms)

## Substrate-product pairs
* L-Arginine / beta-Hydroxyarginine
* Cholesterol / 22(R)-Hydroxycholesterol
* Cholesterol / Cerebrosterol
* Sphinganine / Phytosphingosine
* (3S)-3-Hydroxy-N6,N6,N6-trimethyl-L-lysine / N6,N6,N6-Trimethyl-L-lysine
* Campesterol / 22alpha-Hydroxy-campesterol
* Protein lysine / [Protein]-(3S)-3-hydroxy-L-lysine
* Deoxyguanidinoproclavaminic acid / Guanidinoproclavaminic acid
* Valproic acid / 3-Hydroxyvalproic acid
* Dihydroceramide / Phytoceramide
* 2'-Deoxymugineic acid / Mugineic acid
* 3-Epihydroxymugineic acid / 3-Epihydroxy-2'-deoxymugineic acid
* (25R)-3alpha,7alpha,12alpha-Trihydroxy-5beta-cholestan-26-oyl-CoA / (24R,25R)-3alpha,7alpha,12alpha,24-Tetrahydroxy-5beta-cholestanoyl-CoA
* Campest-4-en-3-one / (22S)-22-Hydroxycampest-4-en-3-one
* 5alpha-Campestan-3-one / 22alpha-Hydroxy-5alpha-campestan-3-one
* Campestanol / 6-Deoxocathasterone
* 6-Oxocampestanol / Cathasterone
* 2,22-Dideoxyecdysone / 2-Deoxyecdysone
* 3-Dehydro-2-deoxyecdysone / 2,22-Dideoxy-3-dehydroecdysone
* 7-[(3S)-(3-Amino-3-carboxypropyl)]wyosine in tRNA(Phe) / 7-(2-Hydroxy-3-amino-3-carboxypropyl)wyosine in tRNA(Phe)

## Reactions
* Cholesterol + Oxygen + 2 Reduced adrenal ferredoxin + 2 H+ <=> 22(R)-Hydroxycholesterol + H2O + 2 Oxidized adrenal ferredoxin (R02723)
* N6,N6,N6-Trimethyl-L-lysine + 2-Oxoglutarate + Oxygen <=> (3S)-3-Hydroxy-N6,N6,N6-trimethyl-L-lysine + Succinate + CO2 (R03451)
* Deoxyguanidinoproclavaminic acid + 2-Oxoglutarate + Oxygen <=> Guanidinoproclavaminic acid + Succinate + CO2 (R05466)
* Sphinganine + 2 Ferrocytochrome b5 + Oxygen + 2 H+ <=> Phytosphingosine + 2 Ferricytochrome b5 + H2O (R06525)
* Dihydroceramide + 2 Ferrocytochrome b5 + Oxygen + 2 H+ <=> Phytoceramide + 2 Ferricytochrome b5 + H2O (R06526)
* 2'-Deoxymugineic acid + 2-Oxoglutarate + Oxygen <=> Mugineic acid + Succinate + CO2 (R07185)
* Cholesterol + [Reduced NADPH---hemoprotein reductase] + Oxygen <=> Cerebrosterol + [Oxidized NADPH---hemoprotein reductase] + H2O (R07207)
* (25R)-3alpha,7alpha,12alpha-Trihydroxy-5beta-cholestan-26-oyl-CoA + H2O + Acceptor <=> (24R,25R)-3alpha,7alpha,12alpha,24-Tetrahydroxy-5beta-cholestanoyl-CoA + Reduced acceptor (R07374)
* 6-Oxocampestanol + Oxygen + NADPH <=> Cathasterone + NADP+ + H2O (R07430)
* Campesterol + Oxygen + [Reduced NADPH---hemoprotein reductase] <=> 22alpha-Hydroxy-campesterol + [Oxidized NADPH---hemoprotein reductase] + H2O (R07445)
* Campest-4-en-3-one + Oxygen + [Reduced NADPH---hemoprotein reductase] <=> (22S)-22-Hydroxycampest-4-en-3-one + [Oxidized NADPH---hemoprotein reductase] + H2O (R07452)
* 5alpha-Campestan-3-one + Oxygen + [Reduced NADPH---hemoprotein reductase] <=> 22alpha-Hydroxy-5alpha-campestan-3-one + [Oxidized NADPH---hemoprotein reductase] + H2O (R07453)
* Campestanol + Oxygen + [Reduced NADPH---hemoprotein reductase] <=> 6-Deoxocathasterone + [Oxidized NADPH---hemoprotein reductase] + H2O (R07454)
* 2,22-Dideoxyecdysone + Oxygen + 2 Reduced adrenal ferredoxin + 2 H+ <=> 2-Deoxyecdysone + 2 Oxidized adrenal ferredoxin + H2O (R08134)
* 2,22-Dideoxy-3-dehydroecdysone + Oxygen + 2 Reduced adrenal ferredoxin + 2 H+ <=> 3-Dehydro-2-deoxyecdysone + 2 Oxidized adrenal ferredoxin + H2O (R08138)
* Valproic acid + NADPH + H+ + Oxygen <=> 3-Hydroxyvalproic acid + NADP+ + H2O (R08327)
* L-Arginine + 2-Oxoglutarate + Oxygen <=> beta-Hydroxyarginine + Succinate + CO2 (R09363)
* 7-[(3S)-(3-Amino-3-carboxypropyl)]wyosine in tRNA(Phe) + 2-Oxoglutarate + Oxygen <=> 7-(2-Hydroxy-3-amino-3-carboxypropyl)wyosine in tRNA(Phe) + Succinate + CO2 (R10522)
* Protein lysine + 2-Oxoglutarate + Oxygen <=> [Protein]-(3S)-3-hydroxy-L-lysine + Succinate + CO2 (R12315)
* 3-Epihydroxy-2'-deoxymugineic acid + 2-Oxoglutarate + Oxygen <=> 3-Epihydroxymugineic acid + Succinate + CO2 (R12826)

## Pathways
* Primary bile acid biosynthesis (rn00120)
* Steroid hormone biosynthesis (rn00140)
* Lysine degradation (rn00310)
* Clavulanic acid biosynthesis (rn00331)
* Sphingolipid metabolism (rn00600)
* Brassinosteroid biosynthesis (rn00905)
* Insect hormone biosynthesis (rn00981)
* Drug metabolism - cytochrome P450 (rn00982)
* Biosynthesis of various plant secondary metabolites (rn00999)
* Metabolic pathways (rn01100)
* Biosynthesis of secondary metabolites (rn01110)

## Orthologs
* trimethyllysine dioxygenase [EC:1.14.11.8] (K00474)
* cholesterol monooxygenase (side-chain-cleaving) [EC:1.14.15.6] (K00498)
* sphinganine C4-monooxygenase [EC:1.14.18.5] (K04713)
* cholesterol 24-hydroxylase [EC:1.14.14.25] (K07440)
* steroid 22S-hydroxylase [EC:1.14.14.178] (K09587)
* 3-dehydro-2,22-dideoxyecdysone 22-hydroxylase [EC:1.14.15.44] (K10721)
* steroid 22S-hydroxylase [EC:1.14.14.178] (K12639)
* clavaminate synthase [EC:1.14.11.21] (K12675)
* cytochrome P450 family 2 subfamily A6 [EC:1.14.14.-] (K17683)
* 2'-deoxymugineic-acid 2'-dioxygenase / mugineic-acid 3-dioxygenase [EC:1.14.11.24 1.14.11.25] (K18054)
